Ro 106-9920
Oryctolagus cuniculus, Comparative Toxicogenomics Database, MeSH C461648

Interactions in context:
- Ro 106-9920 inhibits the reaction [riddelliine results in increased expression of IL6 mRNA] (PMID 21890516)
- Ro 106-9920 inhibits the reaction [riddelliine results in increased expression of TNF mRNA] (PMID 21890516)
